Curated chemical-gene interactions, Comparative Toxicogenomics Database
Organism: Ovis aries

The compound results in increased expression of mRNA:
- HSD11B1, HSD11B2, NR3C1, UCP2 (PMID 15855228)

The compound results in increased expression of protein:
- CYCS (PMID 15855228)

Compound: Catecholamines (MeSH D002395)
